Class: G protein-coupled receptor

Members:
1. GAL1 receptor: GALR1 (galanin receptor 1)
2. GAL2 receptor: GALR2 (galanin receptor 2)
3. GAL3 receptor: GALR3 (galanin receptor 3)

Target family: Galanin receptors